C1b-C1b:C8y+*-*+O2b:C2b-C2b
KEGG reaction class RC02895 (atom-type changes at the reaction centre, the different atoms and the matched atoms)

Substrate-product pairs:
3-Nonaprenyl-4-hydroxybenzoate / all-trans-Nonaprenyl diphosphate
all-trans-Polyprenyl diphosphate / 4-Hydroxy-3-polyprenylbenzoate
all-trans-Hexaprenyl diphosphate / 3-Hexaprenyl-4-hydroxybenzoate
all-trans-Octaprenyl diphosphate / 3-Octaprenyl-4-hydroxybenzoate
Phytyl diphosphate / 2-Methyl-6-phytylquinol

Reactions:
all-trans-Nonaprenyl diphosphate + 4-Hydroxybenzoate <=> Diphosphate + 3-Nonaprenyl-4-hydroxybenzoate (R07273)
all-trans-Polyprenyl diphosphate + 4-Hydroxybenzoate <=> 4-Hydroxy-3-polyprenylbenzoate + Diphosphate (R05000)
all-trans-Hexaprenyl diphosphate + 4-Hydroxybenzoate <=> 3-Hexaprenyl-4-hydroxybenzoate + Diphosphate (R05616)
all-trans-Octaprenyl diphosphate + 4-Hydroxybenzoate <=> 3-Octaprenyl-4-hydroxybenzoate + Diphosphate (R05615)
Phytyl diphosphate + Homogentisate <=> 2-Methyl-6-phytylquinol + Diphosphate + CO2 (R07500)

Pathways:
Ubiquinone and other terpenoid-quinone biosynthesis (rn00130)
Metabolic pathways (rn01100)
Biosynthesis of secondary metabolites (rn01110)
Biosynthesis of cofactors (rn01240)

Orthologs:
4-hydroxybenzoate polyprenyltransferase [EC:2.5.1.39] (K03179)
4-hydroxybenzoate polyprenyltransferase [EC:2.5.1.39] (K06125)
homogentisate phytyltransferase / homogentisate geranylgeranyltransferase [EC:2.5.1.115 2.5.1.116] (K09833)
